Reaction: a reduced two electron carrier + H2O2 = Acceptor + 2 H2O
Not balanced or not checked.
Compounds:
- a reduced two electron carrier (MNXM36; metacycM:Donor-H2), H4*, charge 0, SMILES [H][*]([H])([H])[H]
- H2O2 (MNXM732620; chebi:16240), H2O2, charge 0, SMILES [H]OO[H]
- Acceptor (MNXM8975; keggC:C00028)
- H2O (WATER; mnx:WATER), H2O, charge 0, SMILES [H]O[H]

The same reaction in each source database:
- MetaCyc: a reduced two electron carrier + hydrogen peroxide => an oxidized electron carrier + 2 H2O
- ModelSEED: H2O2 + Donor-H2 = 2 H2O + Acceptor

Names: catalase-peroxidase; RXN-12120.c; donor:hydrogen-peroxide oxidoreductase; katG (gene name); RXN-12120.p; catalase peroxidase
EC numbers: 1.11.1.21 (catalase peroxidase)
Source identifiers: MetaCyc RXN-8667, ModelSEED rxn22402, ModelSEED rxn22403
MetaNetX MNXR122418
